RHEA:46628: 3beta-hydroxyandrost-5-en-17-one + NADPH + H(+) = androst-5-en-3beta,17beta-diol + NADP(+)

Left side:
- 3beta-hydroxyandrost-5-en-17-one [dehydroepiandrosterone]: CHEBI:28689; formula C19H28O2, charge 0; SMILES C[C@]12CC[C@H](O)CC1=CC[C@@H]1[C@@H]2CC[C@]2(C)C(=O)CC[C@@H]12
- NADPH [NADPH(4−)]: CHEBI:57783; formula C21H26N7O17P3, charge -4; SMILES NC(=O)C1=CN([C@@H]2O[C@H](COP(=O)([O-])OP(=O)([O-])OC[C@H]3O[C@@H](n4cnc5c(N)ncnc54)[C@H](OP(=O)([O-])[O-])[C@@H]3O)[C@@H](O)[C@H]2O)C=CC1
- H(+) [hydron]: CHEBI:15378; formula H, charge 1; SMILES [H+]
Right side:
- androst-5-en-3beta,17beta-diol [androst-5-ene-3β,17β-diol]: CHEBI:2710; formula C19H30O2, charge 0; SMILES C[C@]12CC[C@H]3[C@@H](CC=C4C[C@@H](O)CC[C@@]43C)[C@@H]1CC[C@@H]2O
- NADP(+) [NADP(3−)]: CHEBI:58349; formula C21H25N7O17P3, charge -3; SMILES NC(=O)c1ccc[n+]([C@@H]2O[C@H](COP(=O)([O-])OP(=O)([O-])OC[C@H]3O[C@@H](n4cnc5c(N)ncnc54)[C@H](OP(=O)([O-])[O-])[C@@H]3O)[C@@H](O)[C@H]2O)c1
Reaction SMILES (left to right): [H][C@@]12CC=C3C[C@@H](O)CC[C@]3(C)[C@@]1([H])CC[C@]1(C)C(=O)CC[C@@]21[H].NC(=O)C1=CN([C@@H]2O[C@H](COP(=O)([O-])OP(=O)([O-])OC[C@H]3O[C@@H](N4C=NC5=C4N=CN=C5N)[C@H](OP(=O)([O-])[O-])[C@@H]3O)[C@@H](O)[C@H]2O)C=CC1.[H+]>>[H][C@@]12C/C=C3/C[C@@H](O)CC[C@]3(C)[C@@]1([H])CC[C@]1(C)[C@@H](O)CC[C@@]21[H].NC(=O)C1=CC=C[N+]([C@@H]2O[C@H](COP(=O)([O-])OP(=O)([O-])OC[C@H]3O[C@@H](N4C=NC5=C4N=CN=C5N)[C@H](OP(=O)([O-])[O-])[C@@H]3O)[C@@H](O)[C@H]2O)=C1
Status: approved, chemically balanced.
Gene Ontology function: GO:0072582 17-beta-hydroxysteroid dehydrogenase (NADP+) activity
Specific form of: a 17beta-hydroxy steroid + NADP(+) = a 17-oxo steroid + NADPH + H(+) (RHEA:69284)

Enzymes curated in Swiss-Prot (5 proteins, 4 organisms):
- Danio rerio (Zebrafish) (Brachydanio rerio): hsd17b3, 17-beta-hydroxysteroid dehydrogenase type 3 (Q6QA32; physiological direction left-to-right; experimental; PMID:16216911)
- Homo sapiens (Human): AKR1B15, Aldo-keto reductase family 1 member B15 (C9JRZ8; experimental; PMID:25577493); HSD17B3, 17-beta-hydroxysteroid dehydrogenase type 3 (P37058; physiological direction left-to-right; experimental; PMID:16216911, PMID:8075637)
- Mus musculus (Mouse): Hsd17b3, 17-beta-hydroxysteroid dehydrogenase type 3 (P70385; physiological direction left-to-right; by similarity)
- Rattus norvegicus (Rat): Hsd17b3, 17-beta-hydroxysteroid dehydrogenase type 3 (O54939; physiological direction left-to-right; by similarity)

Literature: PMID:8075637, PMID:25577493, PMID:16216911
